A KEGG ortholog group

[Pathways]
* Phagosome (map04145)
* Osteoclast differentiation (map04380)
* Neutrophil extracellular trap formation (map04613)
* Leukocyte transendothelial migration (map04670)
* Prion disease (map05020)
* Leishmaniasis (map05140)
* Diabetic cardiomyopathy (map05415)
* Lipid and atherosclerosis (map05417)

[Diseases]
* Chronic granulomatous disease (H00098)

[Functional classification]
* KEGG Orthology (KO) > Brite Hierarchies > Protein families: genetic information processing > Membrane trafficking
* Membrane trafficking > Others > NADPH oxidases (Nox) and associated proteins > Nox associated proteins

The ortholog described above: neutrophil cytosolic factor 4
KEGG ortholog K08012
Symbol: NCF4, P40PHOX

[Genes in model organisms]
* Homo sapiens (human): NCF4
* Mus musculus (house mouse): Ncf4
* Rattus norvegicus (rat): Ncf4
* Danio rerio (zebrafish): ncf4

[References]
* Sumimoto H. Structure, regulation and evolution of Nox-family NADPH oxidases that produce reactive oxygen species. FEBS J 275:3249-77 (2008) doi:10.1111/j.1742-4658.2008.06488.x
* Zhan S et al. Cloning and chromosomal localization of ncf4, the mouse homologue of p40-phox. Immunogenetics 45:217-9 (1997) PMID:8995189
